Reaction: (25R)-7alpha,26-dihydroxycholest-4-en-3-one + H(+) + NADPH = NADP(+) + 7Alpha,26-Dihydroxy-5Beta-Cholestan-3-One
Mass and charge balanced.

The same reaction in each source database:
- BiGG: Nicotinamide adenine dinucleotide phosphate + 7Alpha,26-Dihydroxy-5Beta-Cholestan-3-One = H+ + Nicotinamide adenine dinucleotide phosphate - reduced + 7Alpha,26-Dihydroxycholest-4-En-3-One
- VMH: h + Nicotinamide adenine dinucleotide phosphate - reduced + 7Alpha,26-Dihydroxycholest-4-En-3-One => Nicotinamide adenine dinucleotide phosphate + 7Alpha,26-Dihydroxy-5Beta-Cholestan-3-One

Names: Delta4-3-Oxosteroid 5Beta-Reductase

Source identifiers: BiGG HMR_1769, VMH HMR_1769
MetaNetX MNXR158454
